Reaction: 2 oxidized [2Fe-2S]-[ferredoxin] (MNXM1089881) + 1alpha-hydroxytestosterone (MNXM162794) + H2O (WATER) = 2 reduced [2Fe-2S]-[ferredoxin] (MNXM1089882) + testosterone (MNXM1363892) + O2 (MNXM735438)
Not balanced or not checked.
Compounds:
- oxidized [2Fe-2S]-[ferredoxin] (MNXM1089881; rheaG:10000)
- 1alpha-hydroxytestosterone (MNXM162794; chebi:132358), C19H28O3, charge 0, SMILES C[C@]12CC[C@H]3[C@@H](CCC4=CC(=O)C[C@H](O)[C@@]43C)[C@@H]1CC[C@@H]2O
- H2O (WATER; mnx:WATER), H2O, charge 0, SMILES [H]O[H]
- reduced [2Fe-2S]-[ferredoxin] (MNXM1089882; rheaG:10001)
- testosterone (MNXM1363892; chebi:17347), C19H28O2, charge 0, SMILES C[C@]12CC[C@H]3[C@@H](CCC4=CC(=O)CC[C@@]43C)[C@@H]1CC[C@@H]2O
- O2 (MNXM735438; chebi:15379), O2, charge 0, SMILES O=O

The same reaction in each source database:
- Rhea: testosterone + 2 reduced [2Fe-2S]-[ferredoxin] + O2 + 2 H(+) = 1alpha-hydroxytestosterone + 2 oxidized [2Fe-2S]-[ferredoxin] + H2O

Names: C-19 steroid 1alpha-hydroxylase
EC numbers: 1.14.15.19 (C-19 steroid 1alpha-hydroxylase)
Source identifiers: Rhea 50340
MetaNetX MNXR169487
